Curated chemical-gene interactions, Comparative Toxicogenomics Database
Organism: Glandirana rugosa

The compound results in increased expression of mRNA:
- THRA, THRB (PMID 23112079)

Compound: Triiodothyronine (MeSH D014284)
